Ergosterol biosynthetic pathway in S
Regulation of Ergosterol Biosynthesis in Saccharomyces cerevisiae. Tania Jordá, et al. Genes (Basel). 2020 Jul;11(7):795. PMC7397035, F1

Ergosterol biosynthetic pathway in S. cerevisiae. The different color boxes represent the three modules into which the pathway can be divided: the green box is the mevalonate pathway, which occurs in the vacuole and mitochondria; the blue box consists of farnesyl pyrophosphate (farnesyl-PP) biosynthesis and is carried out in the vacuole; and the orange box contains the late pathway, which ends with ergosterol biosynthesis, and mainly takes place in the ER. In addition, farnesyl-PP is used in the synthesis of ubiquinone, dolichol, heme and prenylated proteins (gray box). Enzymes, intermediates, inhibitors and requirements of oxygen, heme and iron are indicated. Enzymes: Erg10, acetyl-CoA C-acetyltransferase; Erg13, HMG-CoA synthase; Hmg1/2, HMG-CoA reductase; Erg12, mevalonate kinase; Erg8, phosphomevalonate kinase; Mvd1/Erg19, mevalonate pyrophosphate decarboxylase; Idi1, Isopentenyl diphosphate Isomerase; Erg20, farnesyl pyrophosphate synthetase; Erg9, squalene synthase; Erg1, squalene epoxidase; Erg7, lanosterol synthase; Erg11 (Cyp51), lanosterol C-14 demethylase; Erg24, sterol C-14 reductase; Erg25, sterol C-4 methyloxydase; Erg26, sterol C-3 dehydrogenase (C4-decarboxylase); Erg27, sterol C-3 ketoreductase; Erg6, sterol C-24 methyltransferase; Erg2, sterol C-8 isomerase; Erg3, sterol C-5 desaturase; Erg5, sterol C-22 desaturase; Erg4, sterol C-24 reductase. Inhibitors: statins target Hmg1/2; allylamines inhibit Erg1; azoles inhibit Erg11; morpholines target Erg2 and, mainly, Erg24; polyenes bind ergosterol.

Text mining of the figure suggests these Homo sapiens genes: LMAN1L, HMGB2, HMGB1, MSMO1, ERG28, IDI1
